The Gut Microbiome, Kidney Disease, and Targeted Interventions
The Gut Microbiome, Kidney Disease, and Targeted Interventions. Ali Ramezani, et al. J Am Soc Nephrol. 2014 Apr;25(4):657-670. PMC3968507, F2

(A) Intestinal epithelial barrier and inflammatory responses in symbiotic and dysbiotic gut microbiota. A symbiotic gut microbiota leads to development of a functional barrier, with normal amounts of mucus, pattern recognition receptors (PRRs), antimicrobial peptides (AMPs), and secreted IgA, which in turn contain the microbiota in the intestinal lumen and away from the intestinal epithelial cells. As a result, the intestinal immune system becomes largely tolerant to the resident commensals. Similar to immune cells, the signaling cascades that occur downstream of TLRs (enlarged on the left) are used by epithelial cells to detect microbes through PRRs, such as the TLR4. Briefly, upon LPS ligation, the MYD88 is recruited, which activates the NF-κB pathway and leads to production of antimicrobial proteins and proinflammatory cytokines. In a symbiotic gut, epithelial cells are desensitized by continuous exposure to LPS or are attenuated by (1) LPS-mediated downregulation of the IL-1 receptor–associated kinase 1 (IRAK1), which is the proximal activator of the NF-κB cascade; (2) LPS-mediated induction of peroxisome proliferator-activated receptor-γ (PPArγ), which can divert NF-κB from the nucleus; or (3) commensal bacteria-derived reactive oxygen species (ROS)–mediated inhibition of polyubiquitylation and degradation of the aortic inhibitor of κB. (T bars indicate the checkpoints that are controlled by the microbiota.) Exposure to LPS induces epithelial cells to secrete TGF-β, B-cell–activating factor of the TNF family (BAFF), and a proliferation-inducing ligand (APRIL), all promoting the development of tolerogenic immune cell responses to the microbiota. CD103+ dendritic cells (DCs) support the development of regulatory T (Treg) cells secreting IL-10 and TGF-β, and together they stimulate the production of commensal-specific IgA. (B) Increased intestinal concentration of uremic toxins associated with the progression of CKD leads to microbial dysbiosis and overgrowth of pathobionts. Pathobiont overgrowth leads to the loss of barrier integrity and the breach in the epithelia barrier. Translocation of bacteria and bacterial components triggers the intestinal immune system to direct a potentially harmful proinflammatory response to clear invading bacteria by secreting IL-1 and -6 from intestinal epithelial cells, promoting a TH1 and TH17 response by DCs and macrophages and producing higher levels of commensal-specific IgG by B cells. In this context, LPS binding to its receptor complex on macrophages (enlarged on the left) results in enhanced production of inflammatory cytokines including IFN-β, IFN-γ, IL-1β, IL-6, TNFα, and IL-12, the production of which has been shown to require activation of p38MAPK. Subclinical endotoxemia is a potential cause of inflammation in CKD.– Dysregulated immune response and chronic production of proinflammatory cytokines lead to systemic inflammation, which could further accelerate the progression of CKD and development of cardiovascular disease. IκB, inhibitor of NF-κB.

Candidate Homo sapiens genes, from OCR of the figure and alias matching: TNFSF13B, CD14, LY96, FOXP3, IRF6
